Cholinergic and anticholinergic drugs
KEGG reference pathway map07220
Class: Pathway map

Compounds:
Muscarine (C07473)
Amprotropine (C11760)

References:
Bertram GK (ed). Basic & Clinical Pharmacology (9th ed) Lange (2004)
Tanaka C and Kato R (eds). [New Pharmacology (4th ed)] (In Japanese) Nankodo (2002)
Fukai S. [New Drugs Today (6th ed)] (In Japanese) Jiho (1995)
Noguchi S and Hibino S (eds). [Medicinal Chemistry: Bridge Between Biology (3rd ed)] (In Japanese) Hirokawa (2002)
David AW et al. Foye's Principles of Medicinal Chemistry (5th ed) Lippincott Williams & Wilkins (2002)
